Compound: Virginiamycin S1
KEGG compound C11269
Also called: Virginiamycin factor S

## Properties
Formula: C43H49N7O10
Exact mass: 823.3541
Mol weight: 823.89

## Cross-references
CAS: 23152-29-6
PubChem: 13446
ChEBI: 46416
NIKKAJI: J142.359B
